Curated chemical-gene interactions, Comparative Toxicogenomics Database
Organism: Homo sapiens

The compound results in decreased expression of mRNA:
- CEBPB, FN1, GNG12 (PMID 33064461)

The compound results in increased expression of mRNA:
- BAX (PMID 33064461)

Compound: pentane (MeSH C033353)
